unm_swuv15d (ZFIN:ZDB-GENE-150729-1)
GO-CAM causal activity model. Organism: Danio rerio.

Annotated activities:
- ZDB-GENE-150729-1 acts causally upstream of or within digestive tract development [mutant phenotype: PMID 25824031]